pyruvate fermentation to ethanol II

Organisms with evidence: Acetobacter, Aspergillus niger, Chlamydomonas reinhardtii Traceable author statement to experimental support [Magneschi12], Clostridium botulinum, Erwinia amylovora, Glycine max, Neurospora crassa, Saccharomyces cerevisiae, Sarcina ventriculi, Schizosaccharomyces pombe, Zea mays, Zymomonas mobilis
Source: MetaCyc

Reactions in order:
1. pyruvate + H+ => acetaldehyde + CO2 (EC 4.1.1.1; RXN-6161)
   enzyme: pyruvate decarboxylase, gene not recorded (protein pyruvate ferredoxin oxidoreductase α subunit + pyruvate ferredoxin oxidoreductase β subunit + pyruvate ferredoxin oxidoreductase δ subunit + pyruvate ferredoxin oxidoreductase γ subunit)
   enzyme: pyruvate decarboxylase [Saccharomyces cerevisiae], encoded by PDC5 (YLR134W)
   enzyme: pyruvate carboxy-lyase [Saccharomyces cerevisiae], encoded by PDC1 (YLR044C), PDC6 (YGR087C)
   enzyme: pyruvate decarboxylase [Pisum sativum], encoded by PDC1 (P51850)
   enzyme: pyruvate decarboxylase [Zymomonas mobilis], encoded by pdc (ZMO1360); cofactors: Mg2+, thiamine diphosphate
   enzyme: pyruvate decarboxylase, gene not recorded; inhibited by K+ (competitive), potassium chloride (competitive)
   enzyme: pyruvate decarboxylase [Chlamydomonas reinhardtii], encoded by PDC3
   enzyme: pyruvate decarboxylase [Pyrococcus furiosus], encoded by porG, porD, porB, porA
2. acetaldehyde + NADH + H+ <=> ethanol + NAD+ (EC 1.1.1.1; ALCOHOL-DEHYDROG-RXN)
   enzyme: alcohol dehydrogenase, gene not recorded
   enzyme: alcohol dehydrogenase [Clostridium acetobutylicum], encoded by adhE (CA_P0162)
   enzyme: ethanol dehydrogenase [Corynebacterium glutamicum], encoded by fadH (Q8NTI8); activated by Zn2+; inhibited by EDTA
   enzyme: alcohol dehydrogenase [Saccharomyces cerevisiae], encoded by ADH5 (YBR145W)
   enzyme: alcohol dehydrogenase [Zea mays], encoded by ADH1 (P00333)
   enzyme: alcohol dehydrogenase [Chlamydomonas reinhardtii], encoded by ADH1 (A8JI07); located in chloroplast
   enzyme: ethanol dehydrogenase [Saccharomyces cerevisiae], encoded by ADH1 (YOL086C), ADH3 (YMR083W), ADH2 (YMR303C)
   enzyme: ethanol:NAD+ oxidoreductase [Homo sapiens], encoded by ADH1B (P00325); inhibited by N-isopropylformamide, a sulfoxide, 4-methylpyrazole
   enzyme: ethanol dehydrogenase, gene not recorded
   enzyme: ethanol dehydrogenase [Ralstonia eutropha], encoded by furX (Q46UZ9)
   enzyme: NAD-dependent alcohol dehydrogenase [Streptococcus mutans], encoded by adhE (P72480)
   enzyme: ethanol dehydrogenase [Escherichia coli], encoded by adhE (b1241); cofactors: Fe2+; activated by 3-pyridinecarboxaldehyde adenine dinucleotide, NAD+, a thiol; inhibited by AMP, ADP-D-ribose, AMP (competitive), guaiacol, benzaldehyde (competitive); located in cytosol
   enzyme: alcohol dehydrogenase [Solanum tuberosum], encoded by ADH1 (P14673)
   enzyme: ethanol dehydrogenase [Escherichia coli], encoded by adhP (b1478); inhibited by 4-methylpyrazole (noncompetitive), pyrazole (noncompetitive); located in cytosol
   enzyme: alcohol dehydrogenase, gene not recorded; inhibited by pyrazole
   enzyme: alcohol dehydrogenase [Pisum sativum], encoded by adh (P12886)
   enzyme: alcohol dehydrogenase [Nicotiana tabacum], encoded by ADH2 (Q6IVK8)
   enzyme: alcohol dehydrogenase [Salmonella enterica], encoded by eutG

Genes (20): PDC5, PDC1, pdc, PDC6, PDC3, porG, porD, porB, porA, adhE, fadH, ADH5, ADH1, ADH1B, ADH3, furX, adhP, adh, ADH2, eutG

Identifier: PWY-5486
Synonyms: pyruvic acid fermentation to ethanol II
Pathway class: Pyruvate Fermentation to Ethanol
Part of: superpathway of fermentation (Chlamydomonas reinhardtii); superpathway of anaerobic sucrose degradation
Linked pathways: pyruvate -> chitin deacetylation
Expected taxonomic range: Fungi; Bacteria; Viridiplantae
Key reactions: pyruvate decarboxylase
References: PMID 9655927

Summary:
General Background

This pathway describes a fermentation of pyruvate to ethanol, a common natural pathway that is also used for the generation of alcoholic beverages and breads.

The enzyme pyruvate decarboxylase (PDC) catalyzes the key step of this pathway. This enzyme is common in higher plants and fungi, but is rare in prokaryotes, and completely absent in animals [PMID 9655927]. The only prokaryotes in which PDC activity has been confirmed (as of 2007) are Zymomonas mobilis, Sarcina ventriculi, Clostridium botulinum, Acetobacter species and Erwinia amylovora.

While the pathway in mostly known for its occurence in yeast, it is also common in higher plants upon conditions of oxygen deprivation caused by flooding (see sucrose degradation II (sucrose synthase)).
